Agmatine (cpd00152) in ModelSEED biochemistry

formula C5H16N4, charge 2, mass 132.0; SMILES NC(=[NH2+])NCCCC[NH3+]; InChIKey QYPPJABKJHAVHS-UHFFFAOYSA-P

Synonyms: (4-Aminobutyl) guanidine; agmatinium; agmatinium dication; guanidine, (4-aminobutyl)-; {amino[(4-azaniumylbutyl)amino]methylidene}azanium

KEGG C00179; MetaCyc AGMATHINE; ChEBI 58145; BiGG agm

Formed in:
- L-Arginine + H+ => CO2 + Agmatine (rxn00405, EC 4.1.1.19)
- ADP + H+ + N4-Phosphoagmatine => ATP + Agmatine (rxn01030, EC 2.7.3.10)
- H2O + 1,4-Diguanidinobutane => Urea + Agmatine (rxn01031, EC 3.5.3.20)
- H2O + Benzoylagmatine <=> Agmatine + Benzoate (rxn01038, EC 3.5.1.40)
- Agmatine [inside] <=> Agmatine [outside] (rxn08082)
- L-Arginine [outside] + Agmatine [inside] <=> L-Arginine [inside] + Agmatine [outside] (rxn08152)
- H2O + L-Arginine => Agmatine + H2CO3 (rxn11113)
- 2 H+ [inside] + Agmatine [outside] <=> 2 H+ [outside] + Agmatine [inside] (rxn12597)
Consumed in:
- H2O + Agmatine => Urea + Putrescine (rxn00858, EC 3.5.3.11)
- H2O + Agmatine => NH3 + N-Carbamoylputrescine (rxn01029, EC 3.5.3.12)
- Agmatine + 4-Coumaroyl-CoA <=> CoA + H+ + N-(4-Guanidinobutyl)-4-hydroxycinnamide (rxn01183, EC 2.3.1.64)
- Agmatine + Feruloyl-CoA <=> CoA + H+ + Feruloylagmatine (rxn16115, EC 2.3.1.64)
- Agmatine + S-Adenosylmethioninamine <=> H+ + 5-Methylthioadenosine + N1-aminopropylagmatine (rxn22960, EC 2.5.1.-, 2.5.1.104)
- H2O + ATP + Agmatine + [tRNA(Ile2)]-cytidine34 <=> 2 Phosphate + AMP + 2 H+ + [tRNA(Ile2)]-2-agmatinylcytidine34 (rxn40281, EC 6.3.4.22)
- Agmatine + Cytidine => H2O + agmatidine (rxn41881)
- H2O + ATP + Agmatine + 16S-rRNA-cytidine1402 <=> 2 Phosphate + AMP + 2 H+ + agmatinylcytidine34-tRNA-Ile2 (rxn48085, EC 6.3.4.22)
- Agmatine + 4-coumaroyl-CoA <=> CoA + H+ + N-(4-guanidinobutyl)-4-hydroxycinnamamide (rxn48832)
- H2O + ATP + Agmatine + cytidine(34) in tRNA(Ile2) <=> 2 Phosphate + AMP + 2 H+ + 2-agmatinylcytidine(34) in tRNA(Ile2) (rxn51758)
- H2O + O2 + Agmatine => NH3 + H2O2 + 4-Guanidinobutanal (rxn56670)
- H2O + O2 + Agmatine => NH3 + H2O2 + N-amidino-(2R)-hydroxypyrrolidine (rxn56674)